Reactions and enzymes of one metabolic pathway
1. nicotinamide mononucleotide + H2O = nicotinamide riboside + phosphate
   enzyme: NAD+ diphosphatase (EC 3.6.1.22) [Homo sapiens FLAD1, NUDT12, NUDT13, NUDT6; Mus musculus Flad1, Nudt12, Nudt13, Nudt6; Saccharomyces cerevisiae S288C NPY1; Escherichia coli K-12 nudC; Arabidopsis thaliana NUDT10, NUDT19, NUDT1, NUDT2, NUDT4, NUDT6, NUDT7]; UDP-sugar diphosphatase (EC 3.6.1.45) [Escherichia coli K-12 ushA];  (EC 3.1.3); acid phosphatase (EC 3.1.3.2) [Homo sapiens ACP7, ACP5, ACP1, ACP2, ACP3; Mus musculus Acp7, Acp5, Acp1, Acp2, Acp3; Saccharomyces cerevisiae S288C PHO3, PHO5, PHO11, PHO12, DIA3, LTP1; Escherichia coli K-12 aphA; Arabidopsis thaliana PAP10, PAP11, PAP12, PAP13, PAP15, PAP17, PAP18, PAP19, PAP20, PAP21, PAP22, PAP23]; 5'-nucleotidase (EC 3.1.3.5) [Homo sapiens NT5C1A, NT5C1B, NT5C3A, NT5C3B, NT5C2, NT5E, ACP3; Mus musculus Nt5c1a, Nt5c1b, Nt5c3a, Nt5c3b, Nt5c2, Nt5e, Acp3; Saccharomyces cerevisiae S288C SMN1; Escherichia coli K-12 nagD, surE, ushA, yjjG, yrfG; Bacillus subtilis subsp. subtilis str. 168 yfkN, suhB, yutF]
   note: natural substrates, nucleotide
   ids: KEGG R02323; MetaCyc RXN-5841; BRENDA BS392887
2. NADP+ + H2O = NAD+ + phosphate
   enzyme:  (EC 3.1.3); alkaline phosphatase (EC 3.1.3.1) [Homo sapiens ALPP, ALPI, ALPG, ALPL; Mus musculus Iap, Alpg, Alpl; Saccharomyces cerevisiae S288C PHO8; Escherichia coli K-12 phoA; Bacillus subtilis subsp. subtilis str. 168 phoB, phoA, phoD]; nocturnin (EC 3.1.3.108) [Homo sapiens NOCT; Mus musculus Noct]
   note: natural substrates
   ids: KEGG R00118; MetaCyc RXN-5822; SABIO-RK 697; BRENDA BR53035
3. NAD+ + H2O = 5'-AMP + NMN
   enzyme: ADP-ribose diphosphatase (EC 3.6.1.13) [Homo sapiens NUDT14, NUDT5, NUDT9; Mus musculus Nudt14, Nudt5, Nudt9; Saccharomyces cerevisiae S288C YSA1; Escherichia coli K-12 nudF; Arabidopsis thaliana At4g24730, NUDT10, NUDT14, NUDT23, NUDT2, NUDT4, NUDT6, NUDT7; Bacillus subtilis subsp. subtilis str. 168 nudF]; FAD diphosphatase (EC 3.6.1.18) [Homo sapiens FLAD1, NUDT6; Mus musculus Flad1, Nudt6; Saccharomyces cerevisiae S288C FPY1; Arabidopsis thaliana NUDT23]; ADP-sugar diphosphatase (EC 3.6.1.21) [Arabidopsis thaliana NUDT14]; NAD+ diphosphatase (EC 3.6.1.22) [Homo sapiens FLAD1, NUDT12, NUDT13, NUDT6; Mus musculus Flad1, Nudt12, Nudt13, Nudt6; Saccharomyces cerevisiae S288C NPY1; Escherichia coli K-12 nudC; Arabidopsis thaliana NUDT10, NUDT19, NUDT1, NUDT2, NUDT4, NUDT6, NUDT7]; UDP-sugar diphosphatase (EC 3.6.1.45) [Escherichia coli K-12 ushA]; nucleotide diphosphatase (EC 3.6.1.9) [Homo sapiens ASMTL, ENPP1, ENPP3, NUDT15; Mus musculus Enpp1, Enpp3, Nudt15; Saccharomyces cerevisiae S288C NPP1, NPP2, YOR111W; Escherichia coli K-12 yhdE, nudI; Bacillus subtilis subsp. subtilis str. 168 maf]; nicotinamide-nucleotide adenylyltransferase (EC 2.7.7.1) [Homo sapiens NMNAT1, NMNAT2, NMNAT3; Mus musculus Nmnat1, Nmnat2, Nmnat3; Saccharomyces cerevisiae S288C NMA1, NMA2, POF1; Escherichia coli K-12 nadR; Arabidopsis thaliana NMNAT]; oligonucleotidase (EC 3.1.13.3); phosphodiesterase I (EC 3.1.4.1) [Homo sapiens ENPP1, ENPP3, FAN1; Mus musculus Enpp1, Enpp3, Fan1; Saccharomyces cerevisiae S288C NPP1, NPP2; Arabidopsis thaliana FAN1]
   note: natural substrates
   ids: KEGG R00103; MetaCyc NADPYROPHOSPHAT-RXN; SABIO-RK 684; BRENDA BS139758
Gene names in square brackets are Swiss-Prot proteins with that EC number.

Pathway: NAD salvage pathway III (to nicotinamide riboside) (MetaCyc pathway; reactions matched in BKMS-react)